Decitabine (part 3 of 6)
Homo sapiens, Comparative Toxicogenomics Database, MeSH D000077209

- Decitabine inhibits the reaction [Estradiol results in decreased expression of COMT mRNA] (PMID 30684530)
- Decitabine inhibits the reaction [Estradiol results in increased methylation of COMT promoter] (PMID 30684530)
- [Decitabine affects the methylation of CRABP1 promoter] which affects the expression of CRABP1 mRNA (PMID 17438526, 17438526)
- Decitabine inhibits the reaction [tetraethoxysilane analog results in increased methylation of CREB3L1 promoter] (PMID 27362941)
- Decitabine inhibits the reaction [Smoke results in decreased expression of CSF1R mRNA] (PMID 21095227)
- Decitabine inhibits the reaction [Smoke results in decreased expression of CSF2RB mRNA] (PMID 21095227)
- [Decitabine co-treated with Vorinostat] affects the expression of CST3 mRNA (PMID 17330099)
- Valproic Acid promotes the reaction [Decitabine results in decreased methylation of CTAG1B promoter] (PMID 19030781)
- Valproic Acid promotes the reaction [Decitabine results in increased expression of CTAG1B mRNA] (PMID 19030781)
- Valproic Acid promotes the reaction [Decitabine results in increased expression of CTAG1B protein] (PMID 19030781)
- [Decitabine affects the methylation of CTAG2 promoter] which affects the expression of CTAG2 mRNA (PMID 18240144, 18240144)
- Decitabine affects the reaction [CTCF protein binds to TERT promoter] (PMID 17267411)
- Decitabine affects the reaction [[CTCF protein binds to TERT promoter] which affects the expression of TERT mRNA] (PMID 17267411)
- Decitabine inhibits the reaction [Smoke results in decreased expression of CTHRC1 mRNA] (PMID 21095227)
- [Decitabine co-treated with Vorinostat] affects the expression of CTNNA1 mRNA (PMID 17330099)
- 5-furan-2yl-isoxazole-3-carboxylic acid (3-imidazol-1yl-propyl)-amide inhibits the reaction [Decitabine affects the localization of CTNNB1 protein] (PMID 30125549)
- CTNNB1 protein results in decreased susceptibility to Decitabine (PMID 19234609)
- Decitabine inhibits the reaction [bisphenol A results in decreased expression of CTNNB1 protein] (PMID 30303745)
- [Decitabine co-treated with Vorinostat] affects the expression of CTSH mRNA (PMID 17330099)
- [Decitabine affects the methylation of CTSV promoter] which affects the expression of CTSV protein (PMID 18636205, 18636205)
- [Decitabine co-treated with Vorinostat] affects the expression of CTSZ mRNA (PMID 17330099)
- Decitabine promotes the reaction [trichostatin A results in increased expression of CXADR mRNA] (PMID 18618240)
- Decitabine promotes the reaction [trichostatin A results in increased expression of CXADR mRNA alternative form] (PMID 18618240)
- [Decitabine affects the methylation of CXCR4 promoter] which affects the expression of CXCR4 mRNA (PMID 18320071, 18320071)
- [Decitabine co-treated with trichostatin A] results in increased expression of CXCR4 mRNA (PMID 17616702)
- Decitabine inhibits the reaction [Aflatoxin B1 results in decreased expression of CXCR4 mRNA] (PMID 28458013)
- Decitabine inhibits the reaction [Smoke results in decreased expression of CYB5R2 mRNA] (PMID 21095227)
- Decitabine affects the reaction [Curcumin affects the reaction [6-formylindolo(3,2-b)carbazole results in increased expression of CYP1A1 mRNA]] (PMID 27041069)
- Decitabine promotes the reaction [3,4,5,3',4'-pentachlorobiphenyl results in increased expression of CYP1A1 mRNA] (PMID 25116688)
- Decitabine promotes the reaction [6-formylindolo(3,2-b)carbazole results in increased expression of CYP1A1 mRNA] (PMID 27041069)
- Decitabine promotes the reaction [Tetrachlorodibenzodioxin results in increased expression of CYP1B1 mRNA] (PMID 20631054)
- Decitabine inhibits the reaction [Smoke results in decreased expression of CYP3A5 mRNA] (PMID 21095227)
- [Decitabine affects the methylation of DACT1 promoter] which affects the expression of DACT1 mRNA (PMID 18538736, 18538736)
- [Decitabine affects the methylation of DACT2 promoter] which affects the expression of DACT2 mRNA (PMID 18538736, 18538736)
- Decitabine inhibits the reaction [sodium arsenite results in decreased expression of DAPK1 protein] (PMID 19577553)
- [Decitabine affects the methylation of DCBLD2 promoter] which affects the expression of DCBLD2 mRNA (PMID 18314483, 18314483)
- [Decitabine affects the methylation of DCBLD2 promoter] which affects the expression of DCBLD2 protein (PMID 18314483, 18314483)
- [[Decitabine co-treated with trichostatin A] affects the methylation of DCBLD2 promoter] which affects the expression of DCBLD2 mRNA (PMID 18314483, 18314483)
- [[Decitabine co-treated with trichostatin A] affects the methylation of DCBLD2 promoter] which affects the expression of DCBLD2 protein (PMID 18314483, 18314483)
- Decitabine inhibits the reaction [decabromobiphenyl ether results in decreased expression of DIO3 mRNA] (PMID 34166751)
- Decitabine inhibits the reaction [Smoke results in decreased expression of DISC1 mRNA] (PMID 21095227)
- [Decitabine affects the methylation of DKK1 promoter] which affects the expression of DKK1 mRNA (PMID 18283316, 18283316)
- Decitabine inhibits the reaction [Particulate Matter results in decreased expression of DLG4 protein] (PMID 27624276)
- Decitabine affects the reaction [PARP1 protein affects the expression of DNMT1 mRNA] (PMID 32006662)
- [Decitabine co-treated with sodium arsenite] results in decreased expression of DNMT1 protein (PMID 35850069)
- Decitabine inhibits the reaction [Cadmium Chloride results in increased expression of DNMT1 mRNA] (PMID 22112500)
- Decitabine inhibits the reaction [Cadmium Chloride results in increased expression of DNMT1 protein] (PMID 22112500)
- Decitabine inhibits the reaction [sodium arsenite results in increased expression of DNMT1 protein] (PMID 32905139)
- Decitabine promotes the reaction [sodium arsenite results in decreased expression of DNMT1 protein] (PMID 26409248)
- DNMT1 protein affects the reaction [Decitabine results in increased expression of H2AX protein] (PMID 17991895)
- DNMT1 protein affects the susceptibility to Decitabine (PMID 17991895)
- IL6 protein inhibits the reaction [Decitabine results in decreased expression of DNMT1 mRNA] (PMID 17621267)
- Decitabine inhibits the reaction [Cadmium Chloride results in increased expression of DNMT3A mRNA] (PMID 22112500)
- Decitabine inhibits the reaction [Cadmium Chloride results in increased expression of DNMT3A protein] (PMID 22112500)
- Decitabine inhibits the reaction [DNMT3A protein binds to SPARC promoter] (PMID 19177197)
- Decitabine inhibits the reaction [sodium arsenite results in increased expression of DNMT3A protein] (PMID 26409248, 35850069)
- DNMT3A protein affects the reaction [Decitabine results in increased expression of JUP mRNA] (PMID 16887905)
- [Decitabine affects the expression of DNMT3B protein] which affects the expression of RB1 mRNA (PMID 18544619)
- Decitabine affects the reaction [hydroquinone affects the expression of DNMT3B mRNA] (PMID 31899212)
- Decitabine inhibits the reaction [DNMT3B protein binds to GSTM2 promoter] (PMID 21246532)
- Decitabine inhibits the reaction [sodium arsenite results in increased expression of DNMT3B protein] (PMID 26409248, 35850069)
- DNMT3B gene mutant form results in decreased susceptibility to Decitabine (PMID 23300844)
- DNMT3B protein affects the reaction [Decitabine results in increased expression of JUP protein] (PMID 16887905)
- DNMT3B protein affects the susceptibility to Decitabine (PMID 17991895)
- Decitabine inhibits the reaction [Smoke results in decreased expression of DSP mRNA] (PMID 21095227)
- [Decitabine co-treated with trichostatin A] results in decreased expression of DVL1 mRNA (PMID 17891453)
- Decitabine promotes the reaction [[Docetaxel results in decreased susceptibility to Docetaxel] promotes the reaction [E2F1 protein binds to METTL14 promoter]] (PMID 38546343)
- [Decitabine co-treated with 4-phenylbutyric acid] results in increased expression of EGFL7 mRNA alternative form (PMID 19116145)
- PARP1 protein affects the reaction [Decitabine results in increased expression of EGFL7 mRNA] (PMID 32006662)
- [PARP1 protein co-treated with Decitabine] affects the expression of EGFL7 mRNA (PMID 32006662)
- [Decitabine co-treated with Vorinostat] affects the expression of EHD3 mRNA (PMID 17330099)
- EHMT2 protein affects the susceptibility to Decitabine (PMID 19531572)
- [Decitabine co-treated with trichostatin A] affects the localization of ELAVL1 protein (PMID 17891453)
- Decitabine inhibits the reaction [Smoke results in decreased expression of ELOVL2 mRNA] (PMID 21095227)
- [[Decitabine co-treated with trichostatin A] affects the methylation of ENC1 promoter] which affects the expression of ENC1 mRNA (PMID 18803327, 18803327)
- Decitabine inhibits the reaction [tobacco tar results in decreased expression of ENG mRNA] (PMID 19559774)
- [Decitabine co-treated with Vorinostat] affects the expression of ENO2 mRNA (PMID 17330099)
- TP53 protein affects the reaction [Decitabine results in decreased expression of ENOX1 mRNA] (PMID 19363521)
- Decitabine promotes the reaction [EP300 protein binds to TP53 protein] (PMID 17977830)
- [Decitabine affects the methylation of EPCAM promoter] which affects the expression of EPCAM mRNA (PMID 18398839, 18398839)
- [Decitabine affects the methylation of EPCAM promoter] which affects the expression of EPCAM protein (PMID 18398839, 18398839)
- Decitabine inhibits the reaction [Cadmium Chloride results in decreased expression of ERCC1 mRNA] (PMID 22112500)
- Decitabine inhibits the reaction [Cadmium Chloride results in decreased expression of ERCC1 protein] (PMID 22112500)
- Decitabine inhibits the reaction [Estradiol results in decreased expression of ERCC1 mRNA] (PMID 22082530)
- Decitabine inhibits the reaction [sodium arsenite results in increased methylation of ERRFI1 promoter] (PMID 35850069)
- [Decitabine co-treated with TFAP2C protein] results in increased expression of ESR1 mRNA (PMID 19458056)
- [Decitabine co-treated with trichostatin A] affects the expression of ESR1 mRNA (PMID 18264725)
- [Decitabine co-treated with trichostatin A] promotes the reaction [TFAP2C protein binds to ESR1 promoter] (PMID 19458056)
- [Decitabine co-treated with trichostatin A] promotes the reaction [TFAP2C protein results in increased expression of ESR1 mRNA] (PMID 19458056)
- [Decitabine co-treated with trichostatin A] results in decreased expression of ESR1 mRNA (PMID 17891453)
- [Decitabine co-treated with trichostatin A] results in decreased expression of ESR1 protein (PMID 17891453)
- [Decitabine co-treated with trichostatin A] results in decreased stability of ESR1 mRNA (PMID 17891453)
- [Decitabine co-treated with trichostatin A] results in increased expression of ESR1 mRNA (PMID 17533736, 19458056)
- Decitabine promotes the reaction [trichostatin A results in increased expression of ESR1 mRNA] (PMID 18092350)
- TFAP2C protein promotes the reaction [[Decitabine co-treated with trichostatin A] results in increased expression of ESR1 mRNA] (PMID 19458056)
- [Decitabine co-treated with trichostatin A] results in decreased methylation of ESR2 promoter (PMID 19331143)
- [Decitabine co-treated with trichostatin A] results in increased expression of ESR2 mRNA (PMID 19331143)
- Decitabine promotes the reaction [trichostatin A results in increased expression of ESR2 mRNA] (PMID 18092350)
- Decitabine promotes the reaction [trichostatin A results in increased expression of ESR2 protein] (PMID 18092350)
- Decitabine inhibits the reaction [XCT790 results in decreased activity of ESRRA protein] (PMID 30818834)
- [Decitabine affects the methylation of FABP5 promoter] which affects the expression of FABP5 protein (PMID 18636205, 18636205)
- Decitabine inhibits the reaction [Smoke results in decreased expression of FAM66C mRNA] (PMID 21095227)
- [Decitabine co-treated with trichostatin A] inhibits the reaction [sodium arsenite affects the methylation of FAM83A promoter] (PMID 18448484)
- Decitabine inhibits the reaction [sodium arsenite affects the methylation of FAM83A promoter] (PMID 18448484)
- Decitabine promotes the reaction [trichostatin A results in increased expression of FAS mRNA] (PMID 18718068)
- [Decitabine affects the methylation of FBP1 promoter] which affects the expression of FBP1 mRNA (PMID 18938139, 18938139)
- [Decitabine results in decreased methylation of FBP1 promoter] which results in increased expression of FBP1 mRNA (PMID 22039417, 22039417)
- [Decitabine affects the methylation of FBP2 promoter] which affects the expression of FBP2 mRNA (PMID 18938139, 18938139)
- Decitabine inhibits the reaction [Smoke results in decreased expression of FCGR3A mRNA] (PMID 21095227)
- [Decitabine affects the methylation of FHIT promoter] which affects the expression of FHIT mRNA (PMID 17019711, 17019711)
- [Decitabine co-treated with trichostatin A] affects the expression of FHIT protein (PMID 17019711)
- Decitabine inhibits the reaction [sodium arsenite results in decreased expression of FHIT protein] (PMID 23618899)
- [Decitabine co-treated with Vorinostat] affects the expression of FHL2 mRNA (PMID 17330099)
- Decitabine inhibits the reaction [Smoke results in decreased expression of FMN2 mRNA] (PMID 21095227)
- [Decitabine co-treated with trichostatin A] results in decreased expression of FOXA1 mRNA (PMID 17891453)
- [Decitabine co-treated with trichostatin A] results in increased expression of FOXC1 mRNA (PMID 17891453)
- [Decitabine co-treated with trichostatin A] results in decreased expression of FOXK1 mRNA (PMID 17891453)
- [Decitabine co-treated with Vorinostat] affects the expression of FOXO1 mRNA (PMID 17330099)
- [Decitabine co-treated with TGFB1 protein] results in increased expression of FOXP3 protein (PMID 18567616)
- [[Decitabine co-treated with TGFB1 protein] results in increased expression of FOXP3 protein] which results in increased expression of IFNG protein (PMID 18567616)
- [[Decitabine co-treated with TGFB1 protein] results in increased expression of FOXP3 protein] which results in increased expression of IL17A protein (PMID 18567616)
- [[Decitabine co-treated with TGFB1 protein] results in increased expression of FOXP3 protein] which results in increased expression of IL2 protein (PMID 18567616)
- [[Decitabine co-treated with TGFB1 protein] results in increased expression of FOXP3 protein] which results in increased expression of TNF protein (PMID 18567616)
- Decitabine inhibits the reaction [sodium arsenite results in decreased expression of FOXP3 protein] (PMID 32905139)
- Decitabine inhibits the reaction [sodium arsenite results in increased methylation of FOXP3 promoter] (PMID 32905139)
- [Decitabine results in decreased methylation of FOXP3 gene] which results in increased expression of FOXP3 mRNA (PMID 18567616, 18567616)
- [Decitabine results in decreased methylation of FOXP3 gene] which results in increased expression of FOXP3 protein (PMID 18567616, 18567616)
- Decitabine promotes the reaction [TP53 protein binds to FPR1 promoter] (PMID 19037090)
- Decitabine affects the expression of and affects the activity of FUT3 protein (PMID 16427187)
- [Decitabine co-treated with Vorinostat] affects the expression of FXYD6 mRNA (PMID 17330099)
- TP53 protein affects the reaction [Decitabine results in decreased expression of FZD7 mRNA] (PMID 19363521)
- [Decitabine results in decreased methylation of GADD45A gene] which results in increased expression of GADD45A mRNA (PMID 18472964, 18472964)
- [Decitabine results in decreased methylation of GADD45A gene] which results in increased expression of GADD45A protein (PMID 18472964, 18472964)
- [Decitabine co-treated with Vorinostat] affects the expression of GAS2L1 mRNA (PMID 17330099)
- [Decitabine co-treated with trichostatin A] results in increased expression of GATA1 mRNA (PMID 17185465)
- Decitabine inhibits the reaction [hydroquinone inhibits the reaction [Hemin results in increased expression of GATA1 mRNA]] (PMID 23973255)
- Decitabine inhibits the reaction [Phenol inhibits the reaction [Hemin results in increased expression of GATA1 mRNA]] (PMID 23973255)
- [Decitabine co-treated with trichostatin A] results in increased expression of GATA2 mRNA (PMID 17185465)
- [Decitabine co-treated with trichostatin A] results in decreased expression of GATA3 mRNA (PMID 17891453)
- Decitabine promotes the reaction [[trichostatin A affects the methylation of GDF15 promoter] which affects the expression of GDF15 mRNA] (PMID 18801729, 18801729)
- Decitabine promotes the reaction [[trichostatin A affects the methylation of GDF15 promoter] which affects the expression of GDF15 protein] (PMID 18801729, 18801729)
- [Decitabine co-treated with Vorinostat] affects the expression of GFI1 mRNA (PMID 17330099)
- Decitabine inhibits the reaction [Smoke results in decreased expression of GIT2 mRNA] (PMID 21095227)
- [[Decitabine affects the methylation of GJB1 promoter] which affects the expression of GJB1 mRNA] which affects the activity of SRC protein (PMID 18264126, 18264126)
- Decitabine inhibits the reaction [Smoke results in decreased expression of GJB3 mRNA] (PMID 21095227)
- Decitabine inhibits the reaction [Smoke results in decreased expression of GLDC mRNA] (PMID 21095227)
- [[Decitabine affects the methylation of HHIP promoter] which affects the expression of HHIP protein] which affects the expression of GLI1 mRNA (PMID 18559595)
- TP53 protein affects the reaction [Decitabine results in decreased expression of GLI2 mRNA] (PMID 19363521)
- TP53 protein affects the reaction [Decitabine results in decreased expression of GPR162 mRNA] (PMID 19363521)
- Decitabine inhibits the reaction [Smoke results in decreased expression of GPRC5A mRNA] (PMID 21095227)
- Decitabine inhibits the reaction [Smoke results in decreased expression of GPRC5B mRNA] (PMID 21095227)
- [Decitabine affects the methylation of GPX3 promoter] which affects the expression of GPX3 mRNA (PMID 18664505, 18664505)
- [Decitabine affects the methylation of GPX3 promoter] which affects the expression of GPX3 protein (PMID 18664505, 18664505)
- trichostatin A promotes the reaction [[Decitabine affects the methylation of GPX3 promoter] which affects the expression of GPX3 protein] (PMID 18664505, 18664505)
- [Decitabine affects the methylation of GPX7 promoter] which affects the expression of GPX7 mRNA (PMID 18664505, 18664505)
- [Decitabine affects the methylation of GPX7 promoter] which affects the expression of GPX7 protein (PMID 18664505, 18664505)
- trichostatin A promotes the reaction [[Decitabine affects the methylation of GPX7 promoter] which affects the expression of GPX7 protein] (PMID 18664505, 18664505)
- Decitabine inhibits the reaction [Smoke results in decreased expression of GRID1 mRNA] (PMID 21095227)
- Decitabine inhibits the reaction [Smoke results in decreased expression of GSN mRNA] (PMID 21095227)
- [Decitabine affects the methylation of GSTM2 promoter] which affects the expression of GSTM2 mRNA (PMID 18664505, 18664505)
- [Decitabine affects the methylation of GSTM2 promoter] which affects the expression of GSTM2 protein (PMID 18664505, 18664505)
- Decitabine inhibits the reaction [nickel chloride results in decreased expression of GSTM2 mRNA] (PMID 38050843)
- Decitabine promotes the reaction [SP1 protein binds to GSTM2 promoter] (PMID 21246532)
- trichostatin A promotes the reaction [[Decitabine affects the methylation of GSTM2 promoter] which affects the expression of GSTM2 protein] (PMID 18664505, 18664505)
- [Decitabine affects the methylation of GSTM3 promoter] which affects the expression of GSTM3 mRNA (PMID 18664505, 18664505)
- [Decitabine affects the methylation of GSTM5 promoter] which affects the expression of GSTM5 mRNA (PMID 18664505, 18664505)
- 2-(2-amino-3-methoxyphenyl)-4H-1-benzopyran-4-one inhibits the reaction [Decitabine results in increased expression of GSTP1 protein] (PMID 19396019)
- Arsenic Trioxide promotes the reaction [Decitabine results in increased expression of GSTP1 mRNA] (PMID 16613325)
- [Decitabine co-treated with trichostatin A] results in increased expression of GSTP1 mRNA (PMID 17891453)
- Decitabine promotes the reaction [Arsenic Trioxide results in increased expression of GSTP1 mRNA] (PMID 16613325)
- [Decitabine results in decreased methylation of GSTP1 promoter] which results in increased expression of GSTP1 mRNA (PMID 16613325, 16613325)
- [Decitabine co-treated with TNF protein] promotes the reaction [GTF2H1 protein binds to IER3 promoter] (PMID 19117987)
- [Decitabine co-treated with trichostatin A] results in increased expression of GTPBP2 mRNA (PMID 20678512)
- [Decitabine co-treated with Vorinostat] affects the expression of H1-0 mRNA (PMID 17330099)
- [Decitabine co-treated with Vorinostat] affects the expression of H1-2 mRNA (PMID 17330099)
- Decitabine inhibits the reaction [Smoke results in decreased expression of H19 mRNA] (PMID 21095227)
- Decitabine inhibits the reaction [tobacco tar results in decreased expression of H19 mRNA] (PMID 19559774)
- Decitabine inhibits the reaction [Smoke results in decreased expression of H2AB3 mRNA] (PMID 21095227)
- pifithrin inhibits the reaction [Decitabine results in increased phosphorylation of H2AX protein] (PMID 19732952)
- Wortmannin inhibits the reaction [Decitabine results in increased expression of H2AX protein] (PMID 17991895)
- [Decitabine affects the acetylation of H3-4 promoter] which affects the expression of IGFBP3 mRNA (PMID 16505122)
- Decitabine affects the reaction [H3-4 protein modified form binds to RARB gene] (PMID 15959780)
- [Decitabine co-treated with trichostatin A] affects the acetylation of H3-4 protein (PMID 18069755)
- [Decitabine co-treated with trichostatin A] affects the methylation of H3-4 protein (PMID 15959780)
- [Decitabine co-treated with trichostatin A] affects the reaction [H3-4 protein modified form binds to RARB gene] (PMID 15959780)
- [Decitabine co-treated with trichostatin A co-treated with Tretinoin] affects the methylation of H3-4 protein (PMID 15959780)
- [Decitabine co-treated with trichostatin A co-treated with Tretinoin] affects the reaction [H3-4 protein modified form binds to RARB promoter] (PMID 15959780)
- [Decitabine co-treated with trichostatin A] results in decreased methylation of H3-4 protein (PMID 18291368)
- [Decitabine co-treated with Valproic Acid] results in decreased methylation of H3-4 protein (PMID 19030781)
- Decitabine promotes the reaction [H3-4 protein binds to MGMT promoter] (PMID 15657354)
- [Valproic Acid co-treated with Decitabine] results in increased acetylation of H3-4 protein (PMID 19030781)
- Decitabine inhibits the reaction [Smoke results in decreased expression of H4C14 mRNA] (PMID 21095227)
- Decitabine promotes the reaction [H4C16 protein binds to MGMT promoter] (PMID 15657354)
- TP53 protein affects the reaction [Decitabine results in decreased expression of HAUS6 mRNA] (PMID 19363521)
- Decitabine inhibits the reaction [hydroquinone inhibits the reaction [Hemin results in increased expression of HBB mRNA]] (PMID 23973255)
- Decitabine inhibits the reaction [hydroxyhydroquinone inhibits the reaction [Hemin results in increased expression of HBB mRNA]] (PMID 30327826)
- Decitabine inhibits the reaction [Phenol inhibits the reaction [Hemin results in increased expression of HBB mRNA]] (PMID 23973255)
- Decitabine inhibits the reaction [Smoke results in decreased expression of HCFC1R1 mRNA] (PMID 21095227)
- [Decitabine affects the methylation of HCK promoter] which affects the expression of HCK mRNA (PMID 17344919, 17344919)
- [Decitabine affects the methylation of HDHD2 gene] which affects the expression of HDHD2 mRNA (PMID 18559491, 18559491)
- Decitabine inhibits the reaction [Smoke results in decreased expression of HERC6 mRNA] (PMID 21095227)
- [Decitabine affects the methylation of HHIP promoter] which affects the expression of HHIP mRNA (PMID 18559595, 18559595)
- [[Decitabine affects the methylation of HHIP promoter] which affects the expression of HHIP protein] which affects the expression of PTCH1 mRNA (PMID 18559595, 18559595)
- Decitabine promotes the reaction [HIF1A protein binds to STC2 promoter] (PMID 18394600)
- [Decitabine affects the methylation of HLA-G promoter] which affects the expression of HLA-G mRNA (PMID 18498645, 18498645, 18823661)
- [Decitabine affects the methylation of HLA-G promoter] which affects the expression of HLA-G protein (PMID 18823661, 18823661)
- Decitabine promotes the reaction [chromium hexavalent ion results in increased expression of HLCS protein] (PMID 21641978)
- Decitabine inhibits the reaction [hydroquinone inhibits the reaction [Hemin results in increased expression of HMBS mRNA]] (PMID 23973255)
- Decitabine inhibits the reaction [Phenol inhibits the reaction [Hemin results in increased expression of HMBS mRNA]] (PMID 23973255)
- TP53 protein affects the reaction [Decitabine results in decreased expression of HMGB1 mRNA] (PMID 19363521)
- Decitabine inhibits the reaction [sodium arsenite results in increased expression of HMOX1 protein] (PMID 26409248)
- HNF1A protein promotes the reaction [Decitabine results in increased expression of UGT1A1 mRNA] (PMID 23401472)
